Organism: Mus musculus

Receptors in cell-cell communication lists:
- Tgm2 (Protein-glutamine gamma-glutamyltransferase 2): listed by ConnectomeDB2025; most lists have ligand and receptor the other way round; inferred from the human pair; PMID 16757564

Ligand: Adgrg1
Protein name: Adhesion G protein-coupled receptor G1